BLTP1 (Homo sapiens): relations recorded in Comparative Toxicogenomics Database
Gene-to-gene relations here were derived automatically, often by joining two papers through a shared chemical. They need not mean that one gene acts on the other.

BLTP1 has its state changed by AQP7 [PMID 11972053, 32406909]; AQP9 [PMID 11972053, 19341753, 32406909]; AS3MT [PMID 28537708, 32406909]; CTSL [PMID 23968587, 32406909]; GSTO1 [PMID 16930657, 32406909]; PNP [PMID 12928150, 19248796, 32406909]; SLCO1B1 [PMID 16479312, 32406909].
BLTP1 is affected by (-)-epigallocatechin 3-gallate [PMID 22079256]; Cuprizon [PMID 34122009]; FR900359 [PMID 37730182]; N(alpha)-methyl-L-tryptophan [PMID 31054353]; acrolein [PMID 32699268]; all-trans-retinoic acid [PMID 15498508]; alpha-pinene [PMID 32699268]; arsenite(3-) [PMID 32406909]; benzatropine [PMID 34122009]; benzo[a]pyrene [PMID 30157460]; bisphenol A [PMID 29275510, 35598803]; cadmium atom [PMID 35301059]; caffeine [PMID 35688186]; chromium(6+) [PMID 30690063]; diuron [PMID 35967413]; ozone [PMID 32699268]; paracetamol [PMID 21420995]; perfluorooctane-1-sulfonic acid [PMID 27153767]; potassium chromate [PMID 22079256, 22714537]; quercetin [PMID 35688186]; sunitinib [PMID 31533062]; tamibarotene [PMID 15498508]; trichostatin A [PMID 28542535]; valproic acid [PMID 23179753, 29427782]; volatile organic compound [PMID 32699268].
BLTP1 is in a complex with G3BP1.